Pathway: pentose phosphate pathway
Organism: Francisella tularensis subsp. novicida (strain ATCC 15482 / CCUG 33449 / U112)

Class: Carbohydrate degradation

Sub-pathway: D-ribose 5-phosphate from D-ribulose 5-phosphate (non-oxidative stage)
Step 1 of 1: Ribose-5-phosphate isomerase A, gene rpiA (FTN_1185), UniProt A0Q756, EC 5.3.1.6
  aldehydo-D-ribose 5-phosphate = D-ribulose 5-phosphate [RHEA:14657]
  Evidence for the pathway: by sequence model
